Organism: Arabidopsis thaliana
Source: PlantGSEA

Genes (16):
- PAP1 (production of anthocyanin pigment 1)
- APR2 (5'adenylylphosphosulfate reductase 2)
- AT3G28270 (transmembrane protein, putative (DUF677))
- AT5G09850 (Transcription elongation factor (TFIIS) family protein)
- AT1G22190 (Integrase-type DNA-binding superfamily protein)
- HSP81-3 (heat shock protein 81-3)
- AT3G26000 (Ribonuclease inhibitor)
- CAF1a (Polynucleotidyl transferase, ribonuclease H-like superfamily protein)
- CHIL (Chalcone-flavanone isomerase family protein)
- AT3G56360 (uncharacterized protein)
- TT4 (Chalcone and stilbene synthase family protein)
- AT2G41410 (Calcium-binding EF-hand family protein)
- OEP16-1 (outer plastid envelope protein 16-1)
- AT2G27830 (uncharacterized protein)
- UAP56b (DEAD/DEAH box RNA helicase family protein)
- RAP2.4 (uncharacterized protein)

Gene list: PEREZ-AMADOR_DST1-PARENTAL-PLANT_UP
Genes with Increased mRNA Levels in dst1 versus Parental Plants (Table2 PubmedID:11752382)
Collection: Literature
